szy-7 (WB:WBGene00077735)
GO-CAM causal activity model. Organism: Caenorhabditis elegans.

Annotated activities:
- WBGene00077735 acts causally upstream of or within centrosome duplication [PMID 17446307]